Ligand: Cxcl10
Organism: Mus musculus
Protein name: C-X-C motif chemokine 10

Receptors in cell-cell communication lists:
1. Cxcr3 (C-X-C chemokine receptor type 3): listed by Baccin 2020, Cain 2020, CellChatDB v2, CellTalkDB, ConnectomeDB2025, LIANA mouse consensus, NicheNet v1, OmniPath ligrecextra, Skelly 2018, Yuzwa 2016; CXCL signalling; secreted signaling; KEGG: mmu04060; stimulation; Chemokine; secreted ligand; curators' verdict: correct; PMID 28724396, 10699158, 24218476, 10233762, 10556837, 12571234, 15761110, 9064356, 9660793, 16189514, 12884299, 12750173, 9625760, 38012179, 12782716
2. Ccr3 (Probable C-C chemokine receptor type 3): listed by Baccin 2020, Cain 2020, ConnectomeDB2025, LIANA mouse consensus, NicheNet v1, OmniPath ligrecextra, Skelly 2018, Yuzwa 2016; inferred from the human pair; inhibition; Chemokine; secreted ligand; curators' verdict: not expressed; PMID 11110785, 22633458
3. Sdc4 (Syndecan-4): listed by Baccin 2020, Cain 2020, CellTalkDB, ConnectomeDB2025, LIANA mouse consensus, OmniPath ligrecextra, Skelly 2018; Chemokine; secreted ligand; curators' verdict: correct; PMID 20484822
4. Dpp4 (Dipeptidyl peptidase 4): listed by CellTalkDB, Ding 2016, LIANA mouse consensus, Yuzwa 2016; PMID 24218476
5. Adra2a (Alpha-2A adrenergic receptor): listed by LIANA mouse consensus, NicheNet v1, OmniPath ligrecextra; predicted; PMID 32196115
6. Mtnr1a (Melatonin receptor type 1A): listed by LIANA mouse consensus, NicheNet v1, OmniPath ligrecextra; predicted; PMID 32196115
7. Tlr4 (Toll-like receptor 4): listed by CellTalkDB, ConnectomeDB2025, LIANA mouse consensus; PMID 28724396
8. Ackr1 (Atypical chemokine receptor 1): listed by CellChatDB v2, ConnectomeDB2025; CXCL signalling; secreted signaling; KEGG: mmu04060; inferred from the human pair; PMID 15358176
9. Cxcr4 (C-X-C chemokine receptor type 4): listed by CellTalkDB, NicheNet v1; predicted; PMID 11714827
10. Grm7 (Metabotropic glutamate receptor 7): listed by LIANA mouse consensus, NicheNet v1; predicted
11. Ackr2 (Atypical chemokine receptor 2): listed by ConnectomeDB2025; PMID 33801414
12. Ackr3 (Atypical chemokine receptor 3): listed by NicheNet v1; predicted
13. Adora1 (Adenosine receptor A1): listed by NicheNet v1; predicted
14. Adora3 (Adenosine receptor A3): listed by NicheNet v1; predicted
15. Adra2b (Alpha-2B adrenergic receptor): listed by NicheNet v1; predicted
16. Adra2c (Alpha-2C adrenergic receptor): listed by NicheNet v1; predicted
17. Agtr2 (Type-2 angiotensin II receptor): listed by NicheNet v1; predicted
18. Aplnr (Apelin receptor): listed by NicheNet v1; predicted
19. Bdkrb1 (B1 bradykinin receptor): listed by NicheNet v1; predicted
20. Bdkrb2 (B2 bradykinin receptor): listed by NicheNet v1; predicted
21. C3ar1 (C3a anaphylatoxin chemotactic receptor): listed by NicheNet v1; predicted
22. C5ar1 (C5a anaphylatoxin chemotactic receptor 1): listed by NicheNet v1; predicted
23. Casr (Extracellular calcium-sensing receptor): listed by NicheNet v1; predicted
24. Ccr1 (C-C chemokine receptor type 1): listed by NicheNet v1; predicted
25. Ccr10 (C-C chemokine receptor type 10): listed by NicheNet v1; predicted
26. Ccr2 (C-C chemokine receptor type 2): listed by NicheNet v1; predicted
27. Ccr4 (C-C chemokine receptor type 4): listed by NicheNet v1; predicted
28. Ccr5 (C-C chemokine receptor type 5): listed by NicheNet v1; predicted
29. Ccr6 (C-C chemokine receptor type 6): listed by NicheNet v1; predicted
30. Ccr7 (C-C chemokine receptor type 7): listed by NicheNet v1; predicted
31. Ccr8 (C-C chemokine receptor type 8): listed by NicheNet v1; predicted
32. Ccr9 (C-C chemokine receptor type 9): listed by NicheNet v1; predicted
33. Chrm2 (Muscarinic acetylcholine receptor M2): listed by NicheNet v1; predicted
34. Chrm4 (Muscarinic acetylcholine receptor M4): listed by NicheNet v1; predicted
35. Cnr1 (Cannabinoid receptor 1): listed by NicheNet v1; predicted
36. Cnr2 (Cannabinoid receptor 2): listed by NicheNet v1; predicted
37. Cxcr1 (C-X-C chemokine receptor type 1): listed by NicheNet v1; predicted
38. Cxcr2 (C-X-C chemokine receptor type 2): listed by NicheNet v1; predicted
39. Cxcr5 (C-X-C chemokine receptor type 5): listed by NicheNet v1; predicted
40. Cxcr6 (C-X-C chemokine receptor type 6): listed by NicheNet v1; predicted
41. Dpp8 (Dipeptidyl peptidase 8): listed by Ding 2016
42. Drd2 (Dopamine receptor D2): listed by NicheNet v1; predicted
43. Drd3 (Dopamine receptor D3): listed by NicheNet v1; predicted
44. Drd4 (Dopamine receptor D4): listed by NicheNet v1; predicted
45. Fpr1 (N-formyl peptide receptor 1): listed by NicheNet v1; predicted
46. Fpr2 (Formyl peptide receptor 2): listed by NicheNet v1; predicted
47. G5E8D5: listed by OmniPath ligrecextra; PMID 32196115
48. Gabbr1 (Gamma-aminobutyric acid type B receptor subunit 1): listed by NicheNet v1; predicted
49. Gabbr2 (Gamma-aminobutyric acid type B receptor subunit 2): listed by NicheNet v1; predicted
50. Galr1 (Galanin receptor type 1): listed by NicheNet v1; predicted
51. Galr2 (Galanin receptor type 2): listed by NicheNet v1; predicted
52. Galr3 (Galanin receptor type 3): listed by NicheNet v1; predicted
53. Gper1 (G protein-coupled estrogen receptor 1): listed by NicheNet v1; predicted
54. Gpr17 (Uracil nucleotide/cysteinyl leukotriene receptor): listed by NicheNet v1; predicted
55. Gpr18 (N-arachidonyl glycine receptor): listed by NicheNet v1; predicted
56. Gpr182: listed by ConnectomeDB2025; PMID 33875597
57. Gpr55 (G protein-coupled receptor 55): listed by NicheNet v1; predicted
58. Grm2 (Metabotropic glutamate receptor 2): listed by NicheNet v1; predicted
59. Grm3 (Metabotropic glutamate receptor 3): listed by NicheNet v1; predicted
60. Grm4 (Metabotropic glutamate receptor 4): listed by NicheNet v1; predicted
61. Grm6 (Metabotropic glutamate receptor 6): listed by NicheNet v1; predicted
62. Grm8 (Metabotropic glutamate receptor 8): listed by NicheNet v1; predicted
63. Hcar1 (Hydroxycarboxylic acid receptor 1): listed by NicheNet v1; predicted
64. Hcar2 (Hydroxycarboxylic acid receptor 2): listed by NicheNet v1; predicted
65. Hrh3 (Histamine H3 receptor): listed by NicheNet v1; predicted
66. Hrh4 (Histamine H4 receptor): listed by NicheNet v1; predicted
67. Htr1a (5-hydroxytryptamine receptor 1A): listed by NicheNet v1; predicted
68. Htr1b (5-hydroxytryptamine receptor 1B): listed by NicheNet v1; predicted
69. Htr1d (5-hydroxytryptamine receptor 1D): listed by NicheNet v1; predicted
70. Htr1f (5-hydroxytryptamine receptor 1F): listed by NicheNet v1; predicted
71. Htr5a (5-hydroxytryptamine receptor 5A): listed by NicheNet v1; predicted
72. Lpar1 (Lysophosphatidic acid receptor 1): listed by NicheNet v1; predicted
73. Lpar2 (Lysophosphatidic acid receptor 2): listed by NicheNet v1; predicted
74. Lpar3 (Lysophosphatidic acid receptor 3): listed by NicheNet v1; predicted
75. Lpar5 (Lysophosphatidic acid receptor 5): listed by NicheNet v1; predicted
76. Mchr1 (Melanin-concentrating hormone receptor 1): listed by NicheNet v1; predicted
77. Mtnr1b (Melatonin receptor type 1B): listed by NicheNet v1; predicted
78. Nmur1 (Neuromedin-U receptor 1): listed by NicheNet v1; predicted
79. Nmur2 (Neuromedin-U receptor 2): listed by NicheNet v1; predicted
80. Npbwr1 (Neuropeptides B/W receptor type 1): listed by NicheNet v1; predicted
81. Npy1r (Neuropeptide Y receptor type 1): listed by NicheNet v1; predicted
82. Npy2r (Neuropeptide Y receptor type 2): listed by NicheNet v1; predicted
83. Npy4r (Neuropeptide Y receptor type 4): listed by NicheNet v1; predicted
84. Npy5r (Neuropeptide Y receptor type 5): listed by NicheNet v1; predicted
85. Oprd1 (Delta-type opioid receptor): listed by NicheNet v1; predicted
86. Oprk1 (Kappa-type opioid receptor): listed by NicheNet v1; predicted
87. Oprl1 (Nociceptin receptor): listed by NicheNet v1; predicted
88. Oprm1 (Mu-type opioid receptor): listed by NicheNet v1; predicted
89. Oxgr1 (2-oxoglutarate receptor 1): listed by NicheNet v1; predicted
90. P2ry12 (P2Y purinoceptor 12): listed by NicheNet v1; predicted
91. P2ry13 (P2Y purinoceptor 13): listed by NicheNet v1; predicted
92. P2ry14 (P2Y purinoceptor 14): listed by NicheNet v1; predicted
93. P2ry4 (P2Y purinoceptor 4): listed by NicheNet v1; predicted
94. Ptgdr2 (Prostaglandin D2 receptor 2): listed by NicheNet v1; predicted
95. Ptger3 (Prostaglandin E2 receptor EP3 subtype): listed by NicheNet v1; predicted
96. Rxfp3 (Relaxin-3 receptor 1): listed by NicheNet v1; predicted
97. Rxfp4 (Relaxin-3 receptor 2): listed by NicheNet v1; predicted
98. S1pr1 (Sphingosine 1-phosphate receptor 1): listed by NicheNet v1; predicted
99. S1pr2 (Sphingosine 1-phosphate receptor 2): listed by NicheNet v1; predicted
100. S1pr3 (Sphingosine 1-phosphate receptor 3): listed by NicheNet v1; predicted
101. S1pr4 (Sphingosine 1-phosphate receptor 4): listed by NicheNet v1; predicted
102. S1pr5 (Sphingosine 1-phosphate receptor 5): listed by NicheNet v1; predicted
103. Sstr1 (Somatostatin receptor type 1): listed by NicheNet v1; predicted
104. Sstr2 (Somatostatin receptor type 2): listed by NicheNet v1; predicted
105. Sstr3 (Somatostatin receptor type 3): listed by NicheNet v1; predicted
106. Sstr4 (Somatostatin receptor type 4): listed by NicheNet v1; predicted
107. Sstr5 (Somatostatin receptor type 5): listed by NicheNet v1; predicted
108. Sucnr1 (Succinate receptor 1): listed by NicheNet v1; predicted
109. Tas2r108: listed by NicheNet v1; predicted
110. Tas2r114 (Taste receptor type 2 member 114): listed by NicheNet v1; predicted
111. Tas2r118: listed by NicheNet v1; predicted
112. Tas2r119 (Taste receptor type 2 member 119): listed by NicheNet v1; predicted
113. Tas2r120 (Taste receptor type 2 member 120): listed by NicheNet v1; predicted
114. Tas2r121: listed by NicheNet v1; predicted
115. Tas2r126: listed by NicheNet v1; predicted
116. Tas2r130: listed by NicheNet v1; predicted
117. Tas2r135 (Taste receptor type 2 member 135): listed by NicheNet v1; predicted
118. Tas2r136 (Taste receptor type 2 member 136): listed by NicheNet v1; predicted
119. Tas2r137: listed by NicheNet v1; predicted
120. Tas2r138: listed by NicheNet v1; predicted
121. Tas2r139: listed by NicheNet v1; predicted
122. Tas2r140 (Taste receptor type 2 member 140): listed by NicheNet v1; predicted
123. Tas2r144: listed by NicheNet v1; predicted